Organism: Homo sapiens
Source: miRTarBase
Content: experimentally tested microRNA to target interactions; genes are those of the organism named

Weak evidence from HITS-CLIP, PMID 19536157 (7):
CD200R1, CYP27B1, DPYSL5, IGF2R, OGG1, SCAND3, TCF20

Weak evidence from HITS-CLIP, PMID 23313552 (1):
PRDM10

Weak evidence from HITS-CLIP, PMID 27418678 (3):
TFAM, H6PD, B3GAT2

Weak evidence from PAR-CLIP, PMID 20371350 (11):
ARPP19, CLDND1, EIF2S2, MAP2K6, PHGDH, RREB1, SINHCAF, SUPT16H, TACR2, ZNF578, ZNF703

Weak evidence from PAR-CLIP, PMID 21572407 (2):
MAP3K3, RB1

Weak evidence from PAR-CLIP, PMID 22012620 (1):
- METRNL (meteorin like, glial cell differentiation regulator)

Weak evidence from PAR-CLIP, PMID 22100165 (2):
POFUT2, POP4

Weak evidence from PAR-CLIP, PMID 23446348 (3):
MAVS MRPL17 PEG10

Weak evidence from PAR-CLIP, PMID 23592263 (5):
ARHGAP22, LATS2, PACSIN1, TSEN54, UBE4B

Weak evidence from PAR-CLIP, PMID 24398324 (2):
- PISD (phosphatidylserine decarboxylase)
- SLC2A4RG (SLC2A4 regulator)

Weak evidence from PAR-CLIP, PMID 26701625 (9):
APLP2, DIAPH1, E2F4, GTF2F1, MCU, NR1H2, RAC1, SPSB1, ZNF609

Weak evidence from PAR-CLIP, PMID 27292025 (3):
KMT2A MTRNR2L8 SLC49A4

microRNA: hsa-miR-1178-5p
